Organism: Homo sapiens
EC: 3.6.4.12
Location: Nucleus
General function: Involved in nucleotide binding
Specific function: Acts as component of the MCM2-7 complex (MCM complex) which is the putative replicative helicase essential for 'once per cell cycle' DNA replication initiation and elongation in eukaryotic cells. The active ATPase sites in the MCM2-7 ring are formed through the interaction surfaces of two neighboring subunits such that a critical structure of a conserved arginine finger motif is provided in trans relative to the ATP-binding site of the Walker A box of the adjacent subunit. The six ATPase active sites, however, are likely to contribute differentially to the complex helicase activity. Required for S-phase checkpoint activation upon UV-induced damage.
Domains: MCM (PF00493)

## Associated metabolites
Atorvastatin; Adenosine triphosphate; Water; ADP; Phosphate

## Pathways
Cell cycle (map04110); DNA replication (map03030)

## Gene Ontology
Biological process: S phase of mitotic cell cycle; response to DNA damage stimulus; cell proliferation; G1/S transition of mitotic cell cycle; DNA strand elongation involved in DNA replication; DNA replication initiation; M/G1 transition of mitotic cell cycle; cell cycle checkpoint; DNA unwinding involved in replication; regulation of phosphorylation
Cellular component: chromatin; MCM complex; nucleoplasm
Component: nucleus; intracellular membrane-bounded organelle; membrane-bounded organelle; organelle
Function: nucleoside-triphosphatase activity; nucleotide binding; nucleic acid binding; binding; catalytic activity; hydrolase activity; nucleoside binding; purine nucleoside binding; adenyl nucleotide binding; adenyl ribonucleotide binding; atp binding; pyrophosphatase activity; hydrolase activity, acting on acid anhydrides, in phosphorus-containing anhydrides; hydrolase activity, acting on acid anhydrides; dna binding
Molecular function: ATP binding; single-stranded DNA binding; DNA helicase activity
Process: macromolecule metabolic process; dna-dependent dna replication initiation; metabolic process; dna replication; dna metabolic process; cellular macromolecule metabolic process

## References
PMID 15489334, PMID 18669648, PMID 19690332, PMID 18691976, PMID 17525332, PMID 12690205, PMID 15210935, PMID 17116885, PMID 8626784, PMID 7842741, PMID 8265339, PMID 15538388

Protein: DNA replication licensing factor MCM7 (gene MCM7, UniProt P33993, HMDBP10786, locus 7q21.3-q22.1); also called CDC47 homolog, P1.1-MCM3